Organism: Mus musculus

Components:
Pdzd7 (PDZ domain-containing protein 7, UniProt E9Q9W7)
Ush2a (Usherin, UniProt Q2QI47)
Whrn (Whirlin, UniProt Q80VW5)
Adgrv1 (Adhesion G protein-coupled receptor V1, UniProt Q8VHN7)

Comment: PSI-XML 2.5 interaction id 3418
Evidence: biological system reconstruction evidence based on inference from background scientific knowledge used in manual assertion (ECO:0005547)
References: PMID 33193648, PMID 25406310

Complex: USH2 complex
Complex Portal accession: CPX-2501

Required for cochlear stereociliary bundle development. essential for stereociliary diameter and differentiation in inner ear hair cells and for stereociliary rigidity and V-shaped three-row organization in outer ear hair cells. Form ankle links, thin fibers that connect the bases of neighboring stereocilia and only exist during development. Defects in the complex result in disorganization of the stereocilia bundle. The complex may also form in photo receptors although the presence of Pdzd7 has not been proven in that location.

Properties: Interactions among the four proteins in the complex are mainly mediated by PDZ domains, which usually have weak binding affinities in the micromolar range. The four proteins probably associate and dissociate frequently, resulting in a complex with a variable molar ratio of its four components.

Gene Ontology: USH2 complex (GO:1990696); stereocilia ankle link (GO:0002141); inner ear receptor cell differentiation (GO:0060113)